(20,21)-dihydro-20-hydroxydigitoxigenin (cpd46831) in ModelSEED biochemistry

formula C23H36O5, charge 0, mass 392.534; SMILES C[C@]12CC[C@H](O)C[C@H]1CC[C@@H]1[C@@H]2CC[C@]2(C)[C@@H](C3(O)COC(=O)C3)CC[C@]12O; InChIKey ZUQSVRNKVXVUEP-DWRDGJJXSA-N

MetaCyc CPD-22599

Formed in:
- H+ + 3beta,14beta-dihydroxy-5beta-pregnane-20-one-21-O-malonylhemiester => CO2 + (20,21)-dihydro-20-hydroxydigitoxigenin (rxn57533)
Consumed in:
- (20,21)-dihydro-20-hydroxydigitoxigenin => H2O + Cerberigenin (rxn59375)